Respiratory nitrate reductase 1 gamma chain (narI, PA3872); also called Cytochrome B-NR, Nitrate reductase A subunit gamma, Quinol-nitrate oxidoreductase subunit gamma

Organism: Pseudomonas aeruginosa PAO1
Location: Cell inner membrane; Multi-pass membrane protein
General function: Involved in nitrate reductase activity
Specific function: The nitrate reductase enzyme complex allows E.coli to use nitrate as an electron acceptor during anaerobic growth. The gamma chain is a membrane-embedded heme-iron unit resembling cytochrome b, which transfers electrons from quinones to the beta subunit

Reactions
Nitrite + Acceptor + Water <=> Nitrate + Reduced acceptor
Nitrate + cytochrome c nitrite reductase <=> Nitrite + cytochrome c nitrite reductase + Water
Nitrate + 2 Hydrogen ion + "a menaquinol" => Nitrite + Water + "a menaquinone"
Nitrite + acceptor => Nitrate + reduced acceptor
Menaquinones + Hydrogen ion => Menaquinols
Nitrate + Ubiquinols => Nitrite + Water + Ubiquinones
Nitrate + Hydrogen ion + Menaquinols => Nitrite + Water + Menaquinones + Hydrogen ion

Pathways
Microbial metabolism in diverse environments (pae01120); Nitrogen metabolism (pae00910)

Metabolites
Ferricytochrome c; Ferrocytochrome c; Hydrogen ion; Menaquinol 8; Nitrate; Nitrite; Selenate; Selenite; Ubiquinol-8; Ubiquinone-8; Water

Gene Ontology
Component: macromolecular complex; nitrate reductase complex; protein complex
Function: catalytic activity; nitrate reductase activity; oxidoreductase activity; oxidoreductase activity, acting on other nitrogenous compounds as donors
Process: metabolic process; oxidation reduction